ADD3: innate immunity interactions
Curated in InnateDB. Organism: Homo sapiens.

- ADD3 interacts with Stat3 (physical association). pull down, epithelial cell, embryonic kidney cell line, PMID 24013128